bivalirudin
Bos taurus, Comparative Toxicogenomics Database, MeSH C074619

Bivalirudin binds to protein:
- MPO (PMID 18701766)
